Reaction class: C1b-C1c:*-C6a:C1c+C5a-C1c+C1c; C5a-C1c:*-*:C1b+C6a+O5a-C1c+C6a+O1a
KEGG reaction class RC03036 (atom-type changes at the reaction centre, the different atoms and the matched atoms)

## Substrate-product pairs
- 4-Methyl-2-oxopentanoate / (2R,3S)-3-Isopropylmalate

## Reactions
- (2R,3S)-3-Isopropylmalate + NAD+ <=> 4-Methyl-2-oxopentanoate + CO2 + NADH + H+ (R10052)

## Pathways
- 2-Oxocarboxylic acid metabolism (rn01210)
- Biosynthesis of amino acids (rn01230)

## Orthologs
- 3-isopropylmalate dehydrogenase [EC:1.1.1.85] (K00052)
- 3-isopropylmalate/methylthioalkylmalate dehydrogenase [EC:1.1.1.85 1.1.1.-] (K21360)
